Pathway: UMP biosynthesis via salvage pathway
Organism: Clostridium acetobutylicum (strain ATCC 824 / DSM 792 / JCM 1419 / IAM 19013 / LMG 5710 / NBRC 13948 / NRRL B-527 / VKM B-1787 / 2291 / W)

Class: Pyrimidine metabolism

Sub-pathway: UMP from uracil
Step 1 of 1: Uracil phosphoribosyltransferase, gene upp (CA_C2879), UniProt Q97F73, EC 2.4.2.9
  UMP + diphosphate = 5-phospho-alpha-D-ribose 1-diphosphate + uracil [RHEA:13017]
  Cofactors: Mg(2+)
  Regulation: Allosterically activated by GTP.
  Evidence for the pathway: by sequence model
